# EPHA8-PIK3CG complex

Organism: Homo sapiens
Source: CORUM
Cell line: HEK293 cells
Purification: far western blotting; western blot
Reference: PMID 11416136

The EphA8 receptor regulates integrin activity through PIK3CG (p110gamma) in a tyrosine kinase activity-independent manner. The EphA8 juxtamembrane segment was sufficient for the formation of a stable complex with PIK3CG. EphA8 localizes p110gamma PI 3-kinase to the plasma membrane in a tyrosine kinase-independent fashion, thereby allowing access to lipid substrates to enable the signals required for integrin-mediated cell adhesion. A membrane-targeted lipid kinase-inactive p110gamma mutant was demonstrated to stably associate with EphA8 and suppress EphA8-promoted cell adhesion to fibronectin (PMID: 11416136). The p85 subunit-associated PI 3-kinase does not contribute to EphA8-stimulated integrin activation (PMID: 11416136).

Subunits (2):
- PIK3CG (phosphatidylinositol-4,5-bisphosphate 3-kinase catalytic subunit gamma): Phosphatidylinositol 4,5-bisphosphate 3-kinase catalytic subunit gamma isoform
- EPHA8 (EPH receptor A8): Ephrin type-A receptor 8

Functions: cell adhesion; cell adhesion mediated by integrin
Drugs: Duvelisib inhibits the isoform delta of PI3K which is necessary for cell proliferation and survival and the isoform gamma which is critical for cytokine signaling and the pro-inflammatory response. Owing to its anti-inflammatory responses, duvelisib has promise for inflammatory diseases such as asthma, rheumatoid arthritis, and lupus nephritis (PMID: 28388280). EphA8-promoted adhesion was efficiently inhibited by wortmannin, a phosphatidyl-inositol 3-kinase (PI 3-kinase) inhibitor. the PI 3-kinase inhibitor LY294002 had a similar inhibitory effect on EphA8-stimulated cell attachment (PMID: 11416136).
